Organism: Homo sapiens

Regulation collected from pathway and interaction resources:
- hsa-miR-21 targets the mRNA of [this gene product] [miRecords; PMID 17991735]
- Binding partners, no direction known: NEDD4 [BioGRID, HINT, IntAct; PMID 33037408, 23873930, 33961781, 35044719, 37219487]; NEDD4L [HINT, IntAct; PMID 23873930, 33961781]; YAP1 [HINT, IntAct; PMID 23873930, 33961781, 35044719, 37219487]

Intercellular roles and location: adhesion, cell adhesion, ecm, intracellular, plasma membrane, plasma membrane transmembrane, transmembrane, transmembrane predicted

Target: PRRG4
Identifier: Q9BZD6
Protein name: Transmembrane gamma-carboxyglutamic acid protein 4